Palmitoleic acid (cpd05274) in ModelSEED biochemistry

formula C16H29O2, charge -1, mass 253.0; SMILES CCCCCC/C=C\CCCCCCCC(=O)[O-]; InChIKey SECPZKHBENQXJG-FPLPWBNLSA-M

Synonyms: (16:1n7); (9Z)-hexadec-9-enoate; (9Z)-hexadecenoic acid; (9Z)-Hexadecenoic acid; (9Z)-hexadecenoate; (Z)-9-hexadecenoate; (Z)-hexadec-9-enoate; 9-cis-hexadecenoate

KEGG C08362; MetaCyc CPD-9245; ChEBI 32372; BiGG hdcea

Formed in:
- H2O + hexadecenoyl-[acyl-carrier protein] <=> H+ + Palmitoleic acid + ACP (rxn11699, EC 3.1.2.-, 3.1.2.14)
- H2O + 16:1-delta9-CoA => CoA + H+ + Palmitoleic acid (rxn21016, EC 3.1.2.-)
- H2O + Palmitoleoyl-ACPs <=> H+ + Palmitoleic acid + ACP (rxn25653, EC 3.1.2.14)
- H2O + Wnt-Protein-O-9Z-hexadecenoyl-L-serine <=> H+ + Palmitoleic acid + Myosin light chain (rxn41337, EC 3.1.1.98)
- H2O + N-(9Z-hexadecenoyl) ethanolamine <=> Aminoethanol + Palmitoleic acid (rxn50406)
- H2O + 1,2,3-tri-(9Z)-hexadecenoylglycerol => H+ + Palmitoleic acid + 1,3-di-(9Z)-hexadecenoylglycerol (rxn50802)
- H2O + 1,2,3-tri-(9Z)-hexadecenoylglycerol => H+ + Palmitoleic acid + 2,3-di-(9Z)-hexadecenoyl-sn-glycerol (rxn50803)
- H2O + ethyl (9Z)-hexadecenoate => H+ + Ethanol + Palmitoleic acid (rxn52898)
- H2O + 9-(9Z-hexadecenoyloxy)-octadecanoate => H+ + Palmitoleic acid + 9-hydroxy-octadecanoic acid (rxn53249)
- H2O + 12-(9Z-hexadecenoyloxy)-octadecanoate => H+ + Palmitoleic acid + 12-hydroxyoctadecanoate (rxn53250)
- H2O + 13-(9Z-hexadecenoyloxy)-octadecanoate => H+ + Palmitoleic acid + 13-hydroxy-octadecanoate (rxn53251)
- H2O + 5-(9Z-hexadecenoyloxy)-octadecanoate => H+ + Palmitoleic acid + 5-hydroxy-octadecanoate (rxn53255)
- H2O + (9Z)-hexadecenamide => NH3 + Palmitoleic acid (rxn55370)
Consumed in:
- Glycerol + Palmitoleic acid <=> 3 H2O + Glyceroltripalmitoleate (rxn31592)
- ATP [inside] + CoA [inside] + H+ [outside] + Palmitoleic acid [outside] <=> PPi [inside] + AMP [inside] + H+ [inside] + 16:1-delta9-CoA [inside] (rxn44174)
- ATP + CoA + Palmitoleic acid <=> PPi + AMP + 16:1-delta9-CoA (rxn50217)
- O2 + Palmitoleic acid + reduced [NADPH--hemoprotein reductase] <=> H2O + H+ + (9Z)-16-hydroxyhexadec-9-enoate + oxidized [NADPH--hemoprotein reductase] (rxn54965)
- Palmitoleic acid <=> palmitelaidate (rxn60011)